Pathway figure: Relationship between oxidative stress and autophagy in mammalian germ cells
Paper: Oxidative Stress‐Related Programmed Cell Death in Male Infertility: Focussing on Ferroptosis. Nafiseh Sanei‐Ataabadi, et al. J Cell Mol Med. 2026 May;30(10). PMC13239397, F3
Candidate Homo sapiens genes, from OCR of the figure and alias matching: TP53, TP63, TP73, HIF1A, PRKAA1, PRKAA2, PRKAB1, PRKAB2, PRKAG1, PRKAG2, PRKAG3, BECN1, PIK3CA, PIK3CB, PIK3CD, PIK3CG, PIK3R3, PIK3R4, PIK3R5, PIK3R6, PIK3R1, PIK3R2, AKT1, AKT2, AKT3, ULK1, DYNLL1, MAP1LC3A

Caption: An overview of the relationship between oxidative stress and autophagy in mammalian germ cells. Autophagy begins with the formation of a phagophore, a double membrane that engulfs cellular components for degradation. The process is controlled by the ULK1 complex, which is regulated by the mTOR pathway. In the normal condition, mTOR inhibits ULK1 and suppresses autophagy, but under prolonged oxidative stress, mTOR inhibition mediated by PI3K/Akt and AMPK activates ULK1, initiating the process. The mitochondrial electron‐transport chain is identified as the primary endogenous source of H2O2 and O2•− for initiating autophagy in testicular cells. Furthermore, an increase in ROS generation activates transcription factors like HIF‐1α, which ultimately enhances the expression of Beclin 1. The phagophore expands into an autophagosome that fuses with lysosomes to form an autolysosome for degradation. Key proteins such as ATGs, Beclin‐1 and LC3 coordinate the different stages of autophagy
